Organism: Canis lupus familiaris
Source: PhosphoSitePlus kinase-substrate dataset
Notation: residue and position, then seven residues on each side, with modifiable residues in lower case

Substrates (5):
- CLNS1A (chloride nucleotide-sensitive channel 1A): S45 YIAESRLsWLDGSGL in Voldacs (in vitro, human kinase)
- FXYD1 (FXYD domain containing ion transport regulator 1): S83 EEGTFRSsIRRLstR (in vivo and in vitro, human kinase); S88 RSsIRRLstRRR___ (in vivo and in vitro, human kinase); T89 SsIRRLstRRR____ (in vitro, human kinase)
- NHERF1 (NHERF family PDZ scaffold protein 1): S349 RAHQKRssKRAPQMD in EBP50_C (in vivo and in vitro, human kinase); S348 ERAHQKRssKRAPQM in EBP50_C (in vivo and in vitro, human kinase)
- SLC6A12 (solute carrier family 6 member 12): T40 VKDRGQWtNKMEFVL in SNF (in vivo, human kinase)
- SLC6A6 (solute carrier family 6 member 6): S322 YNKYKYNsYRDCMLL in SNF (in vivo and in vitro, human kinase)

Kinase: PRKCA (protein kinase C alpha)
